Organism: Homo sapiens

Regulation collected from pathway and interaction resources:
- Signalling regulators without a cited paper, each acts on [this gene product]: PRKAA2 [PhosphoSite]
- Phosphorylation at Ser590 by PRKAA2 [PhosphoSite]
- Binding partners, no direction known: APP [HINT, InnateDB; PMID 21244100, 21832049]; COIL [HPRD, SPIKE; PMID 16713569]; KATNAL1 [HuRI, IntAct; PMID 25416956, 32296183]; KRT31 [HINT, HuRI, IntAct; PMID 33961781, 25416956, 32296183]; NECAB2 [HuRI, IntAct; PMID 25416956, 32296183]; SYNE4 [HINT, IntAct; PMID 33961781, 25416956]; YWHAB [HINT, IntAct, SPIKE; PMID 17353931, 24255178, 33961781, 35271311, 36931259, 17145710]; YWHAE [HINT, IntAct; PMID 30217970, 35271311, 36931259]; YWHAG [HINT, IntAct, SPIKE; PMID 17353931, 33961781, 35271311, 36931259, 17145710]; YWHAQ [HINT, IntAct, SPIKE; PMID 17353931, 33961781, 35271311, 36931259, 17145710]; YWHAZ [DOMINO, HINT, HPRD, IntAct, SPIKE; PMID 15324660, 17353931, 33961781, 35271311, 36931259, 17145710]

Intercellular roles and location: intracellular

Target: KLC4
Identifier: Q9NSK0
Protein name: Kinesin light chain 4